# protein mono-ADP-ribosyltransferase 7/11/12
KEGG ortholog K15259
Symbol: PARP7_11_12
EC: 2.4.2.-

## Functional classification
KEGG Orthology (KO) > Not Included in Pathway or Brite > Unclassified: metabolism > Enzymes with EC numbers

## Genes in model organisms
Homo sapiens (human): TIPARP, PARP11, PARP12
Mus musculus (house mouse): Parp11, Parp12, Tiparp
Rattus norvegicus (rat): Tiparp, Parp12, Parp11
Danio rerio (zebrafish): parp11, si:ch73-252i11.1, parp12b, tiparp, parp12a

## Cross-references
GO: 1990404

## References
Rouleau M et al. PARP inhibition: PARP1 and beyond. Nat Rev Cancer 10:293-301 (2010) doi:10.1038/nrc2812
MacPherson L et al. 2,3,7,8-Tetrachlorodibenzo-p-dioxin poly(ADP-ribose) polymerase (TiPARP, ARTD14) is a mono-ADP-ribosyltransferase and repressor of aryl hydrocarbon receptor  transactivation. Nucleic Acids Res 41:1604-21 (2013) doi:10.1093/nar/gks1337
